Kinetic measurements of one enzymatic reaction
Chromobacterium violaceum: 3',5'-nucleoside bisphosphate phosphatase (EC 3.1.3.97).
  forward direction; pH 7.5, 30 °C; Km(2'-Deoxyuridine 3',5'-bisphosphate) 2.9e-05 ± 4e-06 M, kcat/Km(2'-Deoxyuridine 3',5'-bisphosphate) 1.8e+05 ± 2e+04 M^-1 s^-1, kcat 5.2 ± 0.2 s^-1

Reaction: H2O + 2'-Deoxyuridine 3',5'-bisphosphate <-> Phosphate + dUMP (SABIO-RK)